Kinetic measurements of one enzymatic reaction
Enterococcus faecium: protein-ribulosamine 3-kinase (EC 2.7.1.172). Source: Many fructosamine 3-kinase homologues in bacteria are ribulosamine/erythrulosamine 3-kinases potentially involved in protein deglycation (PMID 17681011).
  - forward direction; recombinant; pH 7.1, 30 °C; Vmax 1.217e-05 mol s^-1 g^-1, Km(Ribuloselysine) 0.000185 M, concentration(ATP) 5e-05 M
Lactobacillus plantarum: protein-ribulosamine 3-kinase (EC 2.7.1.172). Source: Many fructosamine 3-kinase homologues in bacteria are ribulosamine/erythrulosamine 3-kinases potentially involved in protein deglycation (PMID 17681011).
  - forward direction; recombinant; pH 7.1, 30 °C; Vmax 8.5e-06 mol s^-1 g^-1, Km(Ribuloselysine) 0.0003 M, concentration(ATP) 5e-05 M
Staphylococcus aureus: protein-ribulosamine 3-kinase (EC 2.7.1.172). Source: Many fructosamine 3-kinase homologues in bacteria are ribulosamine/erythrulosamine 3-kinases potentially involved in protein deglycation (PMID 17681011).
  - forward direction; recombinant; pH 7.1, 30 °C; Km(Ribuloselysine) 5.8e-05 M, concentration(ATP) 5e-05 M, Vmax 2.167e-05 mol s^-1 g^-1
Thermus thermophilus: protein-ribulosamine 3-kinase (EC 2.7.1.172). Source: Many fructosamine 3-kinase homologues in bacteria are ribulosamine/erythrulosamine 3-kinases potentially involved in protein deglycation (PMID 17681011).
  - forward direction; recombinant; pH 7.1, 30 °C; concentration(ATP) 5e-05 M, Km(Ribuloselysine) 5.8e-05 M, Vmax 7.5e-06 mol s^-1 g^-1

Reaction: ATP + Ribuloselysine <-> ADP + Ribuloselysine 3-phosphate (SABIO-RK)